MNXR103026: Phospholipase D (18:0/18:2(9Z,12Z))

Reaction: Phosphatidylethanolamine (18:0/18:2(9Z,12Z)) + H2O = 1-octadecanoyl,2-(9Z,12Z)-octadecadienoyl-sn-glycerol 3-phosphate + ethanolamine
Not balanced or not checked.

The same reaction in each source database:
- BiGG PLPSD1801829Z12Z (Phospholipase D (18:0/18:2(9Z,12Z))): Ethanolamine + H+ + 1-octadecanoyl,2-(9Z,12Z)-octadecadienoyl-sn-glycerol 3-phosphate = H2O H2O + Phosphatidylethanolamine (18:0/18:2(9Z,12Z))
- ModelSEED rxn35197 (phospholipase D (18:0/18:2(9Z,12Z)); R_PLPSD1801829Z12Z): H2O + phosphatidylethanolamine (18:0/18:2(9Z,12Z)) = H+ + Aminoethanol + 1-octadecanoyl,2-(9Z,12Z)-octadecadienoyl-sn-glycerol 3-phosphate
